Pancreas Function - Alpha Cell (SMP0121029, PW122296)

Organism: Homo sapiens
Category: Metabolite Pathway / Physiological

Steps
1. Transport: Sodium [Extracellular Space] => Sodium [Cytoplasm]; transporter: Voltage-gated sodium channel (INa) (SCN5A, SNTB1, SNTB2, SNTA1)
2. Transport: Potassium [Cytoplasm] => Potassium [Extracellular Space]; transporter: ATP-binding cassette sub-family C member 8 (ABCC8)
3. Transport: D-Glucose [Extracellular Space] => D-Glucose [Cytoplasm]; transporter: Solute carrier family 2, facilitated glucose transporter member 2 (SLC2A2)
4. Transport: Calcium [Extracellular Space] => Calcium [Cytoplasm]; transporter: L type Calcium channel (CACNA2D2, CACNB1, CACNA1A)
5. Transport: Glucagon (GCG) [Cytoplasm] => Glucagon (GCG) [Extracellular Space]

Regulation
Calcium activates (+) Glucagon (GCG)
Inhibition (-): Adenosine triphosphate [Cytoplasm]; ATP Inhibition of ABCC8; ATP-binding cassette sub-family C member 8 (ABCC8) [Cytoplasm]

Linked pathways
Glycolysis (SMP0000040) via Adenosine triphosphate, D-Glucose; Depolarization; ATP Inhibition of ABCC8

Proteins
Beta-2-syntrophin (SNTB2, Q13425); Alpha-1-syntrophin (SNTA1, Q13424); ATP-binding cassette sub-family C member 8 (ABCC8, Q09428); Sodium channel protein type 5 subunit alpha (SCN5A, Q14524); Voltage-dependent calcium channel subunit alpha-2/delta-2 (CACNA2D2, Q9NY47); Voltage-dependent P/Q-type calcium channel subunit alpha-1A (CACNA1A, O00555); Solute carrier family 2, facilitated glucose transporter member 2 (SLC2A2, P11168); Voltage-dependent L-type calcium channel subunit beta-1 (CACNB1, Q02641); Beta-1-syntrophin (SNTB1, Q13884); Glucagon (GCG, P01275)

Metabolites
Adenosine triphosphate; Calcium; D-Glucose; Potassium; Sodium

Summary
Alpha cells are a type of islet cell found in the pancreas that release glucagon. Glucagon counteracts insulin and functions to maintain glucose homeostasis when detected glucose levels are low. Glucagon is contained in granules in the cell as a reserve ready to be released. Extracellular glucose levels and ion channels regulate the secretion of glucagon. Glucose undergoes glycolysis to increase ATP in the cell. The moderate activity of potassium ATP channels causes the membrane potential to be around -70mV. The alpha cell then becomes electrically active due to the closure of potassium channels. The cell membrane becomes depolarized due to voltage dependent sodium, potassium and calcium channels. This causes an increase in action potentials and opens voltage gate calcium channels causing an increase of calcium into the cell. This triggers the exocytosis of glucagon from the cell. Conversely, an increase in extracellular glucose leads to an increase in ATP production and inhibition of potassium ATP channels. The membrane depolarizes to a membrane potential that inactivates voltage dependent calcium channels. This results in decreased intracellular calcium and inhibits exocytosis of glucagon.

References
PMID 27044683, PMID 22969729, PMID 18669612, PMID 16513675, PMID 3399500, PMID 14702039, PMID 16641997, PMID 21671119, PMID 16554811, PMID 7716548